Caption: A model for the role of HtrABb through proteolysis of P66, Hbb, and three enzymes of the glycolytic pathway in a potential decrease in metabolic activity of B. burgdorferi. Proteolytic degradation of P66 could limit the amount of essential nutrients required for motility or for production of energy. Proteolytic degradation of glycolytic enzymes could result in a decrease of energy-producing molecules. The combined net effect of proteolysis of P66 and enzymes would be to prepare B. burgdorferi for the stage that requires lower metabolic activity.
Paper: HtrA of Borrelia burgdorferi Leads to Decreased Swarm Motility and Decreased Production of Pyruvate. James L. Coleman, et al. mBio. 2018 Jul-Aug;9(4):e01136-18. PMC6050954, F7
Pathway figure: A model for the role of HtrABb through proteolysis of P66, Hbb, and three enzymes of the glycolytic pathway in a potential decrease in metabolic activity of B. burgdorferi
